C1c-C2c:*-*:C1a+C1d+C6a-C1a+C2c+C6a; C1d-C2c:O1a-*:C1b+C1c+C6a-C1b+C2c+C6a
KEGG reaction class RC01152 (atom-type changes at the reaction centre, the different atoms and the matched atoms)

## Substrate-product pairs
  2-Methylcitrate / (Z)-But-2-ene-1,2,3-tricarboxylate
  2-Methylcitrate / 2-Methyl-trans-aconitate

## Reactions
  2-Methylcitrate <=> (Z)-But-2-ene-1,2,3-tricarboxylate + H2O (R04424)
  2-Methylcitrate <=> 2-Methyl-trans-aconitate + H2O (R11263)

## Pathways
  Propanoate metabolism (rn00640)
  Metabolic pathways (rn01100)
  Microbial metabolism in diverse environments (rn01120)
  Carbon metabolism (rn01200)

## Orthologs
  2-methylcitrate dehydratase [EC:4.2.1.79] (K01720)
  2-methylcitrate dehydratase (2-methyl-trans-aconitate forming) [EC:4.2.1.117] (K20455)
